Pathway: Rap1 signaling pathway - Homo sapiens (human)
KEGG pathway hsa04015
Organism: Homo sapiens (human) (Eukaryotes > Animals > Mammals > Primates)
Class: Environmental Information Processing > Signal transduction

Rap1 is a small GTPase that controls diverse processes, such as cell adhesion, cell-cell junction formation and cell polarity. Like all G proteins, Rap1 cycles between an inactive GDP-bound and an active GTP-bound conformation. A variety of extracellular signals control this cycle through the regulation of several unique guanine nucleotide exchange factors (GEFs) and GTPase activating proteins (GAPs). Rap1 plays a dominant role in the control of cell-cell and cell-matrix interactions by regulating the function of integrins and other adhesion molecules in various cell types. Rap1 also regulates MAP kinase (MAPK) activity in a manner highly dependent on the context of cell types.

## Interactions and regulation
- Key: -> activation, -| inhibition, => induced expression, =| repressed expression, --- binding, -+- dissociation, ..> indirect effect, -/- lost interaction, ... state change.
- CNR1/DRD2 -> GNAI1 group (GNAI1, GNAI2, GNAI3, GNAO1)
- Calcium cation --- CALML6 group (CALML6, CALML5, CALM1, CALM2, CALM3, CALML3, CALML4)
- CALML6 group -> ADCY1 group (ADCY1, ADCY2, ADCY3, ADCY5, ADCY6, ADCY7, ADCY8, ADCY9, ADCY4)
- ADCY1 group -> 3',5'-Cyclic AMP
- 3',5'-Cyclic AMP -> RAPGEF3/RAPGEF4
- RAPGEF3/RAPGEF4 -> RAP1A/RAP1B
- MRAS -| RAPGEF5
- RAPGEF5 -> RAP1A/RAP1B
- GDP --- RAP1A/RAP1B
- DOCK4 -> RAP1A/RAP1B
- RAP1GAP -> RAP1A/RAP1B
- RAP1A/RAP1B -> APBB1IP; ARAP3; the complex of SRC + FARP2; the complex of VAV3/VAV1/VAV2 + TIAM1; AFDN; KRIT1; RGS14; RASSF5; PRKD3/PRKD2/PRKD1; BRAF; MAP2K3/MAP2K6; PIK3CA group (PIK3CA, PIK3CB, PIK3CD, PIK3R1, PIK3R2, PIK3R3); PLCE1
- RAP1A/RAP1B -| ID1; RALGDS
- RALGDS -> RALA/RALB; RAC1/RAC2/RAC3
- ID1 -| THBS1
- ARAP3 -> RHOA
- RHOA -> ACTB/ACTG1
- APBB1IP -> TLN1/TLN2; PFN3 group (PFN3, PFN4, PFN1, PFN2); EVL/ENAH/VASP
- TLN1/TLN2 -> ITGA2B/ITGB3
- EVL/ENAH/VASP -> ACTB/ACTG1
- PFN3 group -> ACTB/ACTG1
- the complex of SRC + FARP2 -> CDC42
- CDC42 -> ACTB/ACTG1; the complex of PRKCI/PRKCZ + PARD6A/PARD6G/PARD6B + PARD3
- RASSF5 -> ITGAL group (ITGAL, ITGAM, ITGB1, ITGB2)
- RGS14 -> ITGAL group
- KRIT1 -> CTNNB1
- CTNNB1 -> CDH1
- AFDN -> CTNND1
- AFDN -| SIPA1
- SIPA1 -> RAP1A/RAP1B
- CTNND1 -> CDH1
- the complex of VAV3/VAV1/VAV2 + TIAM1 -> RAC1/RAC2/RAC3
- RAC1/RAC2/RAC3 -> the complex of PRKCI/PRKCZ + PARD6A/PARD6G/PARD6B + PARD3
- PIK3CA group -> AKT3/AKT1/AKT2
- MAP2K3/MAP2K6 -> MAPK14 group (MAPK14, MAPK11, MAPK13, MAPK12)
- BRAF -> MAP2K1/MAP2K2
- MAP2K1/MAP2K2 -> MAPK1/MAPK3 (phosphorylation)
- PRKD3/PRKD2/PRKD1 -> ITGAL group
- ADORA2A group (ADORA2A, ADORA2B, LPAR1, F2R, LPAR3, FPR1, LPAR4, P2RY1, LPAR5, F2RL3, LPAR2) -> GNAS; GNAQ
- GNAQ -> PLCB1 group (PLCB1, PLCB2, PLCB3, PLCB4)
- PLCB1 group -> Diacylglycerol; Calcium cation
- Calcium cation -> RASGRP2
- RASGRP2 -> RAP1A/RAP1B
- Diacylglycerol -> RASGRP3
- RASGRP3 -> RAP1A/RAP1B
- GNAS -> ADCY1 group
- SIPA1L1 -> RAP1A/RAP1B
- SIPA1L2 -> RAP1A/RAP1B
- CSF1 group (CSF1, EFNA1, EFNA2, EFNA3, EFNA4, EFNA5, EGF, FGF1, FGF2, FGF3, FGF4, FGF5, FGF6, FGF7, FGF8, FGF9, FGF10, VEGFD, FGF20, FGF21, FGF22, ANGPT1, ANGPT2, HGF, IGF1, INS, KITLG, NGF, ANGPT4, PDGFA, PDGFB, PGF, PDGFC, VEGFA, VEGFB, VEGFC, PDGFD, FGF23, FGF18, FGF17, FGF16, FGF19) -> CSF1R group (CSF1R, EGFR, EPHA2, FGFR1, FGFR3, FGFR2, FGFR4, FLT1, FLT4, IGF1R, INSR, KDR, KIT, MET, NGFR, PDGFRA, PDGFRB, TEK)
- CSF1R group -> PLCB1 group; CRK/CRKL
- CRK/CRKL -> RAPGEF1
- RAPGEF1 -> RAP1A/RAP1B
- CDH1 -> RAPGEF1
- BCAR1 -> CRK/CRKL
- CTNNB1 -> MAGI3/MAGI1/MAGI2
- MAGI3/MAGI1/MAGI2 -> RAPGEF6/RAPGEF2
- RAPGEF6/RAPGEF2 -> RAP1A/RAP1B
- LAT -> the complex of LCP2 + FYB1 + SKAP1
- PLCG1 -> Diacylglycerol; Calcium cation
- Diacylglycerol -> PRKCA/PRKCB/PRKCG
- PRKCA/PRKCB/PRKCG -> PRKD3/PRKD2/PRKD1
- PRKD3/PRKD2/PRKD1 -> RAP1A/RAP1B
- the complex of LCP2 + SKAP1 -> RAP1A/RAP1B
- GTP --- RAP1A/RAP1B
- HRAS group (HRAS, KRAS, NRAS, RRAS) -> BRAF; RAF1; PLCE1
- HRAS group --- GTP
- RAF1 -> MAP2K1/MAP2K2

## Genes
- AKT3 (10000): AKT serine/threonine kinase 3 [K04456; EC 2.7.11.1]
- RASGRP2 (10235): RAS guanyl releasing protein 2 [K12361]
- RAPGEF3 (10411): Rap guanine nucleotide exchange factor 3 [K08014]
- VAV3 (10451): vav guanine nucleotide exchange factor 3 [K05730]
- RGS14 (10636): regulator of G protein signaling 14 [K17706]
- ADCY1 (107): adenylate cyclase 1 [K08041; EC 4.6.1.1]
- ADCY2 (108): adenylate cyclase 2 [K08042; EC 4.6.1.1]
- ADCY3 (109): adenylate cyclase 3 [K08043; EC 4.6.1.1]
- P3R3URF-PIK3R3 (110117499): P3R3URF-PIK3R3 readthrough [K02649]
- RAPGEF4 (11069): Rap guanine nucleotide exchange factor 4 [K04351]
- ADCY5 (111): adenylate cyclase 5 [K08045; EC 4.6.1.1]
- ADCY6 (112): adenylate cyclase 6 [K08046; EC 4.6.1.1]
- ADCY7 (113): adenylate cyclase 7 [K08047; EC 4.6.1.1]
- ADCY8 (114): adenylate cyclase 8 [K08048; EC 4.6.1.1]
- ADCY9 (115): adenylate cyclase 9 [K08049; EC 4.6.1.1]
- EFNA4-EFNA3 (125467750): EFNA4-EFNA3 readthrough [K05462]
- CNR1 (1268): cannabinoid receptor 1 [K04277]
- ADORA2A (135): adenosine A2a receptor [K04266]
- ADORA2B (136): adenosine A2b receptor [K04267]
- CRK (1398): CRK proto-oncogene, adaptor protein [K04438]
- CRKL (1399): CRK like proto-oncogene, adaptor protein [K04438]
- MAPK14 (1432): mitogen-activated protein kinase 14 [K04441; EC 2.7.11.24]
- CSF1 (1435): colony stimulating factor 1 [K05453]
- CSF1R (1436): colony stimulating factor 1 receptor [K05090; EC 2.7.10.1]
- CTNNB1 (1499): catenin beta 1 [K02105]
- CTNND1 (1500): catenin delta 1 [K05690]
- CALML6 (163688): calmodulin like 6 [K02183]
- DRD2 (1813): dopamine receptor D2 [K04145]
- LPAR1 (1902): lysophosphatidic acid receptor 1 [K04289]
- EFNA1 (1942): ephrin A1 [K05462]
- EFNA2 (1943): ephrin A2 [K05462]
- EFNA3 (1944): ephrin A3 [K05462]
- EFNA4 (1945): ephrin A4 [K05462]
- EFNA5 (1946): ephrin A5 [K05462]
- EGF (1950): epidermal growth factor [K04357]
- EGFR (1956): epidermal growth factor receptor [K04361; EC 2.7.10.1]
- ADCY4 (196883): adenylate cyclase 4 [K08044; EC 4.6.1.1]
- EPHA2 (1969): EPH receptor A2 [K05103; EC 2.7.10.1]
- AKT1 (207): AKT serine/threonine kinase 1 [K04456; EC 2.7.11.1]
- AKT2 (208): AKT serine/threonine kinase 2 [K04456; EC 2.7.11.1]
- F2R (2149): coagulation factor II thrombin receptor [K03914]
- FGF1 (2246): fibroblast growth factor 1 [K04358, K18496]
- FGF2 (2247): fibroblast growth factor 2 [K04358, K18497]
- FGF3 (2248): fibroblast growth factor 3 [K04358]
- FGF4 (2249): fibroblast growth factor 4 [K04358]
- FGF5 (2250): fibroblast growth factor 5 [K04358]
- FGF6 (2251): fibroblast growth factor 6 [K04358]
- FGF7 (2252): fibroblast growth factor 7 [K04358]
- FGF8 (2253): fibroblast growth factor 8 [K04358]
- FGF9 (2254): fibroblast growth factor 9 [K04358]
- FGF10 (2255): fibroblast growth factor 10 [K04358]
- FGFR1 (2260): fibroblast growth factor receptor 1 [K04362; EC 2.7.10.1]
- FGFR3 (2261): fibroblast growth factor receptor 3 [K05094; EC 2.7.10.1]
- FGFR2 (2263): fibroblast growth factor receptor 2 [K05093; EC 2.7.10.1]
- FGFR4 (2264): fibroblast growth factor receptor 4 [K05095; EC 2.7.10.1]
- VEGFD (2277): vascular endothelial growth factor D [K05449]
- MRAS (22808): muscle RAS oncogene homolog [K07831]
- SIPA1L3 (23094): signal induced proliferation associated 1 like 3 [K17703]
- FLT1 (2321): fms related receptor tyrosine kinase 1 [K05096; EC 2.7.10.1]
- PLCB1 (23236): phospholipase C beta 1 [K05858; EC 3.1.4.11]
- FLT4 (2324): fms related receptor tyrosine kinase 4 [K05097; EC 2.7.10.1]
- LPAR3 (23566): lysophosphatidic acid receptor 3 [K04294]
- FPR1 (2357): formyl peptide receptor 1 [K04172]
- PRKD3 (23683): protein kinase D3 [K06070; EC 2.7.11.13]
- FYB1 (2533): FYN binding protein 1 [K17698]
- RASGRP3 (25780): RAS guanyl releasing protein 3 [K12362]
- PRKD2 (25865): protein kinase D2 [K06070; EC 2.7.11.13]
- SIPA1L1 (26037): signal induced proliferation associated 1 like 1 [K17701]
- MAGI3 (260425): membrane associated guanylate kinase, WW and PDZ domain containing 3 [K06112]
- FGF20 (26281): fibroblast growth factor 20 [K04358]
- FGF21 (26291): fibroblast growth factor 21 [K04358, K22429]
- FGF22 (27006): fibroblast growth factor 22 [K04358]
- LAT (27040): linker for activation of T cells [K07362]
- GNAI1 (2770): G protein subunit alpha i1 [K04630]
- GNAI2 (2771): G protein subunit alpha i2 [K04630]
- GNAI3 (2773): G protein subunit alpha i3 [K04630]
- GNAO1 (2775): G protein subunit alpha o1 [K04534]
- GNAQ (2776): G protein subunit alpha q [K04634]
- GNAS (2778): GNAS complex locus [K04632]
- ANGPT1 (284): angiopoietin 1 [K05465]
- LPAR4 (2846): lysophosphatidic acid receptor 4 [K04275]
- ANGPT2 (285): angiopoietin 2 [K05466]
- RAPGEF1 (2889): Rap guanine nucleotide exchange factor 1 [K06277]
- GRIN1 (2902): glutamate ionotropic receptor NMDA type subunit 1 [K05208]
- GRIN2A (2903): glutamate ionotropic receptor NMDA type subunit 2A [K05209]
- GRIN2B (2904): glutamate ionotropic receptor NMDA type subunit 2B [K05210]
- HGF (3082): hepatocyte growth factor [K05460]
- HRAS (3265): HRas proto-oncogene, GTPase [K02833]
- ID1 (3397): inhibitor of DNA binding 1 [K04680]
- PFN3 (345456): profilin 3 [K05759]
- IGF1 (3479): insulin like growth factor 1 [K05459]
- IGF1R (3480): insulin like growth factor 1 receptor [K05087; EC 2.7.10.1]
- INS (3630): insulin [K04526]
- INSR (3643): insulin receptor [K04527; EC 2.7.10.1]
- ITGA2B (3674): integrin subunit alpha 2b [K06476]
- ITGAL (3683): integrin subunit alpha L [K05718]
- ITGAM (3684): integrin subunit alpha M [K06461]
- ITGB1 (3688): integrin subunit beta 1 [K05719]
- ITGB2 (3689): integrin subunit beta 2 [K06464]
- ITGB3 (3690): integrin subunit beta 3 [K06493]
- PFN4 (375189): profilin family member 4 [K05759]
- KDR (3791): kinase insert domain receptor [K05098; EC 2.7.10.1]
- KIT (3815): KIT proto-oncogene, receptor tyrosine kinase [K05091; EC 2.7.10.1]
- KRAS (3845): KRAS proto-oncogene, GTPase [K07827]
- RHOA (387): ras homolog family member A [K04513]
- LCP2 (3937): lymphocyte cytosolic protein 2 [K07361]
- MET (4233): MET proto-oncogene, receptor tyrosine kinase [K05099; EC 2.7.10.1]
- KITLG (4254): KIT ligand [K05461]
- AFDN (4301): afadin, adherens junction formation factor [K05702]
- NGF (4803): nerve growth factor [K02582]
- NGFR (4804): nerve growth factor receptor [K02583]
- NRAS (4893): NRAS proto-oncogene, GTPase [K07828]
- P2RY1 (5028): purinergic receptor P2Y1 [K04270]
- PARD6A (50855): par-6 family cell polarity regulator alpha [K06093]
- PLCE1 (51196): phospholipase C epsilon 1 [K05860; EC 3.1.4.11]
- ANGPT4 (51378): angiopoietin 4 [K05467]
- EVL (51466): Enah/Vasp-like [K23487]
- PDGFA (5154): platelet derived growth factor subunit A [K04359]
- PDGFB (5155): platelet derived growth factor subunit B [K04359, K17386]
- PDGFRA (5156): platelet derived growth factor receptor alpha [K04363; EC 2.7.10.1]
- PDGFRB (5159): platelet derived growth factor receptor beta [K05089; EC 2.7.10.1]
- RAPGEF6 (51735): Rap guanine nucleotide exchange factor 6 [K08020]
- CALML5 (51806): calmodulin like 5 [K02183]
- PFN1 (5216): profilin 1 [K05759]
- PFN2 (5217): profilin 2 [K05759]
- PGF (5228): placental growth factor [K16859]
- PIK3CA (5290): phosphatidylinositol-4,5-bisphosphate 3-kinase catalytic subunit alpha [K00922; EC 2.7.1.153]
- PIK3CB (5291): phosphatidylinositol-4,5-bisphosphate 3-kinase catalytic subunit beta [K00922; EC 2.7.1.153]
- PIK3CD (5293): phosphatidylinositol-4,5-bisphosphate 3-kinase catalytic subunit delta [K00922; EC 2.7.1.153]
- PIK3R1 (5295): phosphoinositide-3-kinase regulatory subunit 1 [K02649]
- PIK3R2 (5296): phosphoinositide-3-kinase regulatory subunit 2 [K02649]
- PLCB2 (5330): phospholipase C beta 2 [K05858; EC 3.1.4.11]
- PLCB3 (5331): phospholipase C beta 3 [K05858; EC 3.1.4.11]
- PLCB4 (5332): phospholipase C beta 4 [K05858; EC 3.1.4.11]
- PLCG1 (5335): phospholipase C gamma 1 [K01116; EC 3.1.4.11]
- APBB1IP (54518): amyloid beta precursor protein binding family B member 1 interacting protein [K17704]
- ENAH (55740): ENAH actin regulator [K05746]
- PRKCA (5578): protein kinase C alpha [K02677; EC 2.7.11.13]
- PRKCB (5579): protein kinase C beta [K02677, K19662; EC 2.7.11.13, 2.7.11.13]
- PRKCG (5582): protein kinase C gamma [K02677, K19663; EC 2.7.11.13, 2.7.11.13]
- PRKCI (5584): protein kinase C iota [K06069; EC 2.7.11.13]
- PRKD1 (5587): protein kinase D1 [K06070; EC 2.7.11.13]
- PRKCZ (5590): protein kinase C zeta [K06069, K18952; EC 2.7.11.13, 2.7.11.13]
- MAPK1 (5594): mitogen-activated protein kinase 1 [K04371; EC 2.7.11.24]
- MAPK3 (5595): mitogen-activated protein kinase 3 [K04371; EC 2.7.11.24]
- MAPK11 (5600): mitogen-activated protein kinase 11 [K04441; EC 2.7.11.24]
- MAPK13 (5603): mitogen-activated protein kinase 13 [K04441; EC 2.7.11.24]
- PDGFC (56034): platelet derived growth factor C [K05450]
- MAP2K1 (5604): mitogen-activated protein kinase kinase 1 [K04368; EC 2.7.12.2]
- MAP2K2 (5605): mitogen-activated protein kinase kinase 2 [K04369; EC 2.7.12.2]
- MAP2K3 (5606): mitogen-activated protein kinase kinase 3 [K04432; EC 2.7.12.2]
- MAP2K6 (5608): mitogen-activated protein kinase kinase 6 [K04433; EC 2.7.12.2]
- PARD3 (56288): par-3 family cell polarity regulator [K04237]
- LPAR5 (57121): lysophosphatidic acid receptor 5 [K08390]
- SIPA1L2 (57568): signal induced proliferation associated 1 like 2 [K17702]
- RAC1 (5879): Rac family small GTPase 1 [K04392]
- RAC2 (5880): Rac family small GTPase 2 [K07860]
- RAC3 (5881): Rac family small GTPase 3 [K07861]
- RAF1 (5894): Raf-1 proto-oncogene, serine/threonine kinase [K04366; EC 2.7.11.1]
- RALA (5898): RAS like proto-oncogene A [K07834]
- RALB (5899): RAS like proto-oncogene B [K07835]
- RALGDS (5900): ral guanine nucleotide dissociation stimulator [K08732]
- RAP1A (5906): RAP1A, member of RAS oncogene family [K04353]
- RAP1B (5908): RAP1B, member of RAS oncogene family [K07836]
- RAP1GAP (5909): RAP1 GTPase activating protein [K17700]
- ACTB (60): actin beta [K05692]
- RRAS (6237): RAS related [K07829]
- MAPK12 (6300): mitogen-activated protein kinase 12 [K04441; EC 2.7.11.24]
- ARAP3 (64411): ArfGAP with RhoGAP domain, ankyrin repeat and PH domain 3 [K12490]
- SIPA1 (6494): signal-induced proliferation-associated 1 [K08013]
- SRC (6714): SRC proto-oncogene, non-receptor tyrosine kinase [K05704; EC 2.7.10.2]
- BRAF (673): B-Raf proto-oncogene, serine/threonine kinase [K04365; EC 2.7.11.1]
- TEK (7010): TEK receptor tyrosine kinase [K05121; EC 2.7.10.1]
- THBS1 (7057): thrombospondin 1 [K16857]
- TIAM1 (7074): TIAM Rac1 associated GEF 1 [K05731]
- TLN1 (7094): talin 1 [K06271]
- ACTG1 (71): actin gamma 1 [K05692]
- VASP (7408): vasodilator stimulated phosphoprotein [K06274]
- VAV1 (7409): vav guanine nucleotide exchange factor 1 [K05730]
- VAV2 (7410): vav guanine nucleotide exchange factor 2 [K05730]
- VEGFA (7422): vascular endothelial growth factor A [K05448]
- VEGFB (7423): vascular endothelial growth factor B [K16858]
- VEGFC (7424): vascular endothelial growth factor C [K05449]
- CALM1 (801): calmodulin 1 [K02183]
- PDGFD (80310): platelet derived growth factor D [K05450]
- CALM2 (805): calmodulin 2 [K02183]
- FGF23 (8074): fibroblast growth factor 23 [K04358, K22428]
- CALM3 (808): calmodulin 3 [K02183]
- CALML3 (810): calmodulin like 3 [K02183]
- RASSF5 (83593): Ras association domain family member 5 [K08015]
- TLN2 (83660): talin 2 [K06271]
- PARD6G (84552): par-6 family cell polarity regulator gamma [K06093]
- PARD6B (84612): par-6 family cell polarity regulator beta [K06093]
- PIK3R3 (8503): phosphoinositide-3-kinase regulatory subunit 3 [K02649]
- SKAP1 (8631): src kinase associated phosphoprotein 1 [K17699]
- FGF18 (8817): fibroblast growth factor 18 [K04358]
- FGF17 (8822): fibroblast growth factor 17 [K04358]
- FGF16 (8823): fibroblast growth factor 16 [K04358]
- KRIT1 (889): KRIT1 ankyrin repeat containing [K17705]
- F2RL3 (9002): F2R like thrombin or trypsin receptor 3 [K04236]
- LPAR2 (9170): lysophosphatidic acid receptor 2 [K04291]
- CALML4 (91860): calmodulin like 4 [K02183]
- MAGI1 (9223): membrane associated guanylate kinase, WW and PDZ domain containing 1 [K05631]
- BCAR1 (9564): BCAR1 scaffold protein, Cas family member [K05726]
- RAPGEF2 (9693): Rap guanine nucleotide exchange factor 2 [K08018]
- DOCK4 (9732): dedicator of cytokinesis 4 [K17697]
- RAPGEF5 (9771): Rap guanine nucleotide exchange factor 5 [K08019]
- FARP2 (9855): FERM, ARH/RhoGEF and pleckstrin domain protein 2 [K06082]
- MAGI2 (9863): membrane associated guanylate kinase, WW and PDZ domain containing 2 [K05629]
- FGF19 (9965): fibroblast growth factor 19 [K04358, K22603]
- CDC42 (998): cell division cycle 42 [K04393]
- CDH1 (999): cadherin 1 [K05689]

## Compounds on the reference map, across all species
GDP; GTP; Calcium cation; Diacylglycerol; 3',5'-Cyclic AMP

## Drugs
- Tivozanib hydrochloride (USAN); Golvatinib (USAN); Lifitegrast (USAN/INN); Lifitegrast sodium (USAN); Golvatinib tartrate (USAN); Surufatinib (USAN/INN); Amivantamab (USAN/INN); Etrumadenant (USAN/INN); Sozinibercept (USAN/INN); Bafisontamab (USAN/INN); Naporafenib (USAN/INN); Tilatamig (USAN/INN); Tilatamig samrotecan (USAN/INN); Pamvatamig (USAN/INN); Amivantamab (genetical recombination) and vorhyaluronidase alfa (genetical recombination); Nilotinib butanedisulfonate (USAN)

## Related pathways
- MAPK signaling pathway; Ras signaling pathway; Calcium signaling pathway; PI3K-Akt signaling pathway; Focal adhesion; Adherens junction; T cell receptor signaling pathway; Regulation of actin cytoskeleton

## References
- Kooistra MR et al. Rap1: a key regulator in cell-cell junction formation. J Cell Sci 120:17-22 (2007) doi:10.1242/jcs.03306
- Bos JL et al. Rap1 signalling: adhering to new models. Nat Rev Mol Cell Biol 2:369-77 (2001) doi:10.1038/35073073
- Minato N et al. Regulation of immune responses and hematopoiesis by the Rap1 signal. Adv Immunol 93:229-64 (2007) doi:10.1016/S0065-2776(06)93006-5
- Bos JL. Linking Rap to cell adhesion. Curr Opin Cell Biol 17:123-8 (2005) doi:10.1016/j.ceb.2005.02.009
- Caron E. Cellular functions of the Rap1 GTP-binding protein: a pattern emerges. J Cell Sci 116:435-40 (2003) doi:10.1242/jcs.00238
- Zwartkruis FJ and Bos JL. Ras and Rap1: two highly related small GTPases with distinct function. Exp Cell Res 253:157-65 (1999) doi:10.1006/excr.1999.4695
- Hattori M and Minato N. Rap1 GTPase: functions, regulation, and malignancy. J Biochem 134:479-84 (2003) doi:10.1093/jb/mvg180
- Pannekoek WJ et al. Cell-cell junction formation: the role of Rap1 and Rap1 guanine nucleotide exchange factors. Biochim Biophys Acta 1788:790-6 (2009) doi:10.1016/j.bbamem.2008.12.010
- Boettner B and Van Aelst L. Control of cell adhesion dynamics by Rap1 signaling. Curr Opin Cell Biol 21:684-93 (2009) doi:10.1016/j.ceb.2009.06.004
- Xia Z and Storm DR. The role of calmodulin as a signal integrator for synaptic plasticity. Nat Rev Neurosci 6:267-76 (2005) doi:10.1038/nrn1647
- Mor A et al. Small GTPases and LFA-1 reciprocally modulate adhesion and signaling. Immunol Rev 218:114-25 (2007) doi:10.1111/j.1600-065X.2007.00538.x
- Burbach BJ et al. T-cell receptor signaling to integrins. Immunol Rev 218:65-81 (2007) doi:10.1111/j.1600-065X.2007.00527.x
- Stork PJ. Does Rap1 deserve a bad Rap? Trends Biochem Sci 28:267-75 (2003) doi:10.1016/S0968-0004(03)00087-2
- Banihashemi B and Albert PR. Dopamine-D2S receptor inhibition of calcium influx, adenylyl cyclase, and mitogen-activated protein kinase in pituitary cells: distinct Galpha and Gbetagamma requirements. Mol Endocrinol 16:2393-404 (2002) doi:10.1210/me.2001-0220
- Banno A and Ginsberg MH. Integrin activation. Biochem Soc Trans 36:229-34 (2008) doi:10.1042/BST0360229
- Doebele RC et al. A novel interplay between Epac/Rap1 and mitogen-activated protein kinase kinase 5/extracellular signal-regulated kinase 5 (MEK5/ERK5) regulates thrombospondin to control angiogenesis. Blood 114:4592-600 (2009) doi:10.1182/blood-2009-04-217042
- Breckler M et al. Rap-linked cAMP signaling Epac proteins: compartmentation, functioning and disease implications. Cell Signal 23:1257-66 (2011) doi:10.1016/j.cellsig.2011.03.007
